MNXR169680: reaction in the MetaNetX namespace

Reaction: octadecanoyl-CoA (MNXM1104352) + serotonin (MNXM357) = N-octadecanoyl-serotonin (MNXM163477) + H(+) (MNXM1) + CoA (MNXM727276)
Mass and charge balanced.
Compounds:
- octadecanoyl-CoA (MNXM1104352; chebi:57394), C39H66N7O17P3S, charge -4, SMILES CCCCCCCCCCCCCCCCCC(=O)SCCNC(=O)CCNC(=O)[C@H](O)C(C)(C)COP(=O)([O-])OP(=O)([O-])OC[C@H]1O[C@@H](N2C=NC3=C2N=CN=C3N)[C@H](O)[C@@H]1OP(=O)([O-])[O-]
- serotonin (MNXM357; chebi:350546), C10H13N2O, charge 1, SMILES [NH3+]CCC1=CNC2=C1C=C(O)C=C2
- N-octadecanoyl-serotonin (MNXM163477; chebi:134065), C28H46N2O2, charge 0, SMILES CCCCCCCCCCCCCCCCCC(=O)NCCC1=CNC2=C1C=C(O)C=C2
- H(+) (MNXM1; mnx:PROTON), H, charge 1, SMILES [H+]
- CoA (MNXM727276; chebi:57287), C21H32N7O16P3S, charge -4, SMILES CC(C)(COP(=O)([O-])OP(=O)([O-])OC[C@H]1O[C@@H](N2C=NC3=C2N=CN=C3N)[C@H](O)[C@@H]1OP(=O)([O-])[O-])[C@@H](O)C(=O)NCCC(=O)NCCS

The same reaction in each source database:
- Rhea 51400: serotonin + octadecanoyl-CoA = N-octadecanoyl-serotonin + CoA + H(+)
